Reaction: 1-tetradecanoyl-sn-glycerol 3-phosphate (MNXM1371573) + H2O (WATER) = 1-tetradecanoyl-sn-glycerol (MNXM62035) + phosphate (MNXM9)
Mass and charge balanced.

The same reaction in each source database:
- MetaCyc: 1-myristoyl-sn-glycerol 3-phosphate + H2O => 1-myristoyl-sn-glycerol + phosphate
- Rhea: 1-tetradecanoyl-sn-glycerol 3-phosphate + H2O = 1-tetradecanoyl-sn-glycerol + phosphate
- SABIO-RK: H2O + 1-Myristoylglycerol 3-phosphate = Phosphate + 1-Myristoyl-sn-glycerol
- ModelSEED: H2O + 1-tetradecanoyl-sn-glycerol 3-phosphate = Phosphate + 1-monomyristin

Names: 2-lysophosphatidate phosphatase; lipid-phosphate phosphatase
EC numbers: 3.1.3.106 (2-lysophosphatidate phosphatase); 3.1.3.76 (lipid-phosphate phosphatase)
Source identifiers: MetaCyc RXN-19709, Rhea 53592, SABIO-RK 15874, ModelSEED rxn46471
MetaNetX MNXR170095
